Organism: Homo sapiens
Source: CORUM
Cell line: HeLa S3 cells
Purification: coimmunoprecipitation
Reference: PMID 24075985

Subunits (2):
- ABRAXAS2 (abraxas 2, BRISC complex subunit): BRISC complex subunit Abraxas 2
- SHMT1 (serine hydroxymethyltransferase 1): Serine hydroxymethyltransferase, cytosolic

Complex: ABRAXAS2-SHMT1 complex
Synonyms: KIAA0157-SHMT1 complex
Functions: protein deubiquitination
